A KEGG ortholog group

Reactions catalysed
- Protein N(pi)-phospho-L-histidine + Lactose <=> Protein histidine + Lactose 6'-phosphate (R04393)

Pathways
- Galactose metabolism (map00052)
- Metabolic pathways (map01100)
- Phosphotransferase system (PTS) (map02060)

Functional classification
- KEGG Orthology (KO) > Brite Hierarchies > Protein families: signaling and cellular processes > Transporters
- Enzymes > 2. Transferases > 2.7  Transferring phosphorus-containing groups > 2.7.1  Phosphotransferases with an alcohol group as acceptor > 2.7.1.207  protein-Npi-phosphohistidine---lactose phosphotransferase
- Transporters > Phosphotransferase system (PTS) > Enzyme II > Lactose-specific II component

This ortholog is lactose PTS system EIICB component.
KEGG ortholog K02788
Symbol: lacE
EC: 2.7.1.207

Cross-references
- COG: COG1440 COG1455
- GO: 0008982
- TC: 4.A.3.1

References
- Breidt F Jr et al. Identification of the genes for the lactose-specific components of the phosphotransferase system in the lac operon of Staphylococcus aureus. J Biol Chem 262:16444-9 (1987) PMID:2824493
